Relations of Homo sapiens SIK1 in Comparative Toxicogenomics Database, through Pathway Commons
This database curates links between chemicals and genes. Its gene-to-gene pairs are inferred by rule, often only because both genes are linked to the same chemical, so the cited papers may not show a direct effect.

SIK1 has its expression controlled by NOG [PMID 27188386]; TGFB1 [PMID 30165855].
SIK1 is affected by (-)-epigallocatechin 3-gallate [PMID 22079256]; 17beta-estradiol [PMID 30165855]; 2,2',5,5'-tetrachlorobiphenyl [PMID 36804509]; 2,3,7,8-tetrachlorodibenzodioxine [PMID 21570461, 22298810, 26377647]; Copper [PMID 24690739]; Lactic Acid [PMID 30851411]; N-nitrosodimethylamine [PMID 17547211]; PhIP [PMID 20816883]; Rosiglitazone [PMID 25596134]; S-(1,2-dichlorovinyl)-L-cysteine [PMID 35811015]; Silver [PMID 26014281]; Zinc deficiency [PMID 18593933]; aflatoxin B1 [PMID 22100608, 27153756, 33354967]; all-trans-retinoic acid [PMID 33167477]; amphotericin B [PMID 28534445]; antimony(0) [PMID 17547211]; aristolochic acid A [PMID 33212167]; benzo[a]pyrene [PMID 27901495, 32234424]; benzo[a]pyrene diol epoxide I [PMID 19150397, 20382639]; butan-1-ol [PMID 29432896]; butanal [PMID 26079696]; cadmium atom [PMID 21120746]; capecitabine [PMID 36183961]; carbamazepine [PMID 25979313]; chloroacetaldehyde [PMID 25596134].
SIK1 is affected by chromium atom [PMID 17547211]; cidofovir anhydrous [PMID 25596134]; cisplatin [PMID 27594783]; copper(II) sulfate [PMID 19549813]; coumarin [PMID 35688186]; crocidolite asbestos [PMID 25757056]; cyclosporin A [PMID 20106945, 25562108, 25596134]; dieldrin [PMID 31068361]; dioxygen [PMID 20880076, 25596134]; dipotassium bis[mu-tartrato(4-)]diantimonate(2-) trihydrate [PMID 17547211]; disulfiram [PMID 24690739]; dorsomorphin [PMID 27188386]; fenofibrate [PMID 25596134]; formaldehyde [PMID 27664576]; hydrogen peroxide [PMID 20044591]; hydroquinone [PMID 31256213]; ibuprofen [PMID 25596134]; lead(0) [PMID 28903495]; leflunomide [PMID 28988120]; lipopolysaccharide [PMID 16415329, 22235868, 35811015]; melphalan [PMID 22363485]; menadione [PMID 20044591]; methylmercury chloride [PMID 28001369]; nickel atom [PMID 23195993]; nickel dichloride [PMID 17547211].
SIK1 is affected by panobinostat [PMID 27188386]; paracetamol [PMID 21420995, 29067470]; perfluorononanoic acid [PMID 32588087]; phenobarbital [PMID 19159669]; phenol [PMID 17547211]; phenylmercury acetate [PMID 27188386]; potassium chromate [PMID 22079256]; potassium dichromate [PMID 17547211]; sunitinib [PMID 31533062]; tert-butyl hydroperoxide [PMID 15336504]; torcetrapib [PMID 23228038]; trichostatin A [PMID 24935251]; urethane [PMID 28818685]; valproic acid [PMID 24383497, 24935251, 25979313, 26272509, 27188386]; vorinostat [PMID 27188386].